Olfr1361 (MGI:MGI:3031195)
Organism: Mus musculus
Type: Gene Ontology causal activity model

Annotated activities:
- Or2w6 acts causally upstream of or within G protein-coupled receptor signaling pathway [sequence alignment: PMID 14611657]
- Or2w6 acts causally upstream of or within sensory perception of smell [sequence alignment: PMID 14611657]
- Or2w6 has olfactory receptor activity [sequence alignment: PMID 14611657]
Other statements:
- Or2w6 (located in membrane) [sequence alignment: PMID 14611657]